Carotenoids
Homo sapiens, Comparative Toxicogenomics Database, MeSH D002338

Interactions in context:
- CYP1A2 protein polymorphism affects the susceptibility to Carotenoids (PMID 15095308)
- NAT1 protein polymorphism affects the susceptibility to Carotenoids (PMID 15095308)
- NAT2 protein polymorphism affects the susceptibility to Carotenoids (PMID 15095308)

Effects on cell and tissue processes:
- [Vitamin E co-treated with Carotenoids] results in decreased membrane lipid catabolic process, in Plasma (PMID 14594786)
